EC 2.7.1.112: protein-tyrosine kinase (BRENDA)
Class: Transferases > Transferring phosphorus-containing groups > Phosphotransferases with an alcohol group as acceptor
transferred entry: protein-tyrosine kinase. Now EC 2.7.10.1, receptor protein-tyrosine kinase and EC 2.7.10.2, non-specific protein-tyrosine kinase